Pathway figure: Acute Kidney Injury Induces Remote Cardiac Damage and Dysfunction Through the Galectin-3 Pathway
Paper: Acute Kidney Injury Induces Remote Cardiac Damage and Dysfunction Through the Galectin-3 Pathway. Mathilde Prud’homme, et al. JACC Basic Transl Sci. 2019 Oct;4(6):717-732. PMC6834958, F7

Caption: Schematic Representation of the Results From Initial Renal Injury to Cardiac Dysfunction, Including the Effects of Gal-3 InhibitionRenal injury induced transient renal dysfunction only in the IR model (increase in creatinine and blood urea nitrogen), as well as tubular cell response and macrophage activation, which led to an increase in Gal-3 expression. These features led to systemic inflammation by increasing levels of plasma cytokines (Il-1, IL-6, IL-10, and TNF-α) and Gal-3, which induced cardiac endothelial activation as shown by increased in ICAM-1, vascular cell adhesion molecule-1, monocyte chemoattractant protein-1 and connective tissue growth factor mRNA levels. Endothelial activation promoted monocyte infiltration in cardiac tissue; these monocytes differentiated into activated macrophages (increased CD68), thus expressing and secreting transforming growth factor (TGF)-β and Gal-3. TGF-β and Gal-3 may participate in the activation of fibroblasts leading to collagen type 1 and 3 synthesis and subsequent cardiac fibrosis and dysfunction. Treatment with MCP, Gal-3 deletion (Gal-3 KO mice), and WT mice grafted with Gal-3 KO BM, prevented the increase in plasma cytokines, Gal-3, cardiac Gal-3, fibroblast activation, and the increase in cardiac fibrosis, which therefore prevented cardiac dysfunction. Abbreviations as in , , and .
